EC 4.2.3.229: CPS/KS (BRENDA)

Protein:
- Ricinus communis [Jackson 2014]
- ecotype Gransden; Physcomitrium patens [Zhan 2015]
- KSL2 (A0A0F7QZZ2) (cv. Yukihikari); Oryza sativa Japonica Group [Tezuka 2015]

Reaction and mechanism:
- ent-copalyl diphosphate = ent-beyerene + diphosphate (cyclization mechanism derived from quantum chemical calculation for the formation of ent-kaurene and related diterpenes, overview); Ricinus communis [Jackson 2014]
- ent-copalyl diphosphate = ent-beyerene + diphosphate (reaction mechanism via carbocation intermediate, in comparison to ant-kaurene synthesis from ent-copalyl diphosphate (EC 4.2.3.19), mass spectrometric analysis); Oryza sativa Japonica Group [Tezuka 2015]

Natural substrates and products:
- ent-copalyl diphosphate -> ent-beyerene + diphosphate; Oryza sativa Japonica Group, Physcomitrium patens [Tezuka 2015, Zhan 2015]
- ent-copalyl diphosphate -> ent-beyerene + diphosphate (via reaction intermediates ent-pimarenyl and ent-beyeranyl); Ricinus communis [Jackson 2014]

Substrates and products:
- recombinant OsKSL2 enzyme catalyzes the cyclization of ent-copalyl diphosphate into ent-beyerene as a major and ent-kaurene as a minor product, cf. EC 4.2.3.19, GC-MS product analysis; Oryza sativa Japonica Group [Tezuka 2015]
- the enzyme forms ent-kaurene via 4 consecutive intermediates (i.e. ent-pimarenyl, ent-beyeranyl, ent-trachylobanyl, and ent-kauranyl), three of which can be the precursor for different diterpenes other than ent-kaurene, overview. Enzyme product analysis by GC-MS. No production of ent-beyerene or ent-atiserene by isozymes RcKSL1 and RcKSL2; Ricinus communis [Jackson 2014]

Metals and ions:
- Mg2+ (enzyme-bound); Oryza sativa Japonica Group [Tezuka 2015]

Function:
- evolution (plants have extensively diversified their arsenal of labdane-related diterpenoids (LRDs), in part via gene duplication and neo-functionalization of the ancestral ent-kaurene synthase (KS) required for gibberellin metabolism. Ricinus communis contains 4 RcKSL isozymes, molecular phylogenetic analysis indicates that RcKS(L)1 is significantly more closely related to dicotyl ent-kaurene synthases (KSs), while the other three, RcKSL2-4, cluster separately. RcKSL2-4 are in close proximity to each other, within a region of 65 kb, with RcKSL2 and 4 occurring as a tandem gene pair. RcKS(L)1 is the only isozyme to react with ent-CPP producing small amounts of ent-kaurene, and is referred to as RcKS1. Both RcKSL2 and RcKSL3 also are selectively reacting with ent-CPP with RcKSL2 producing primarily ent-trachylobane (70%) as well as smaller amounts of ent-kaurene (30%), and RcKSL3 producing ent-sandaracopimaradiene (94%) (EC 4.2.3.29) along with small amounts of ent-labdatriene (3%) and ent-pimaradiene (3%). RcKSL4 seems to be inactive, with no products evident from any substrate, but upon synthesis of a codon-optimized gene for the corrected aa sequence and functional analysis, RcKSL4 selectively reacts with ent-CPP and produces largely ent-beyerene (95%) along with very small amounts of ent-atiserene (4%) and ent-kaurene (1%). The enzymes belong to the terpene synthase family); Ricinus communis [Jackson 2014]
- evolution (the enzyme belongs to the class I diterpene synthases); Oryza sativa Japonica Group [Tezuka 2015]
- physiological function (OsKSL2 is a functional ent-beyerene synthase that is involved in defense mechanisms in rice roots. ent-Beyerene is an antimicrobial compound); Oryza sativa Japonica Group [Tezuka 2015]
- physiological function (plants have extensively diversified their arsenal of labdane-related diterpenoids (LRDs), in part via gene duplication and neo-functionalization of the ancestral ent-kaurene synthase (KS) required for gibberellin metabolism); Ricinus communis [Jackson 2014]

Expression:
- up-regulated (OsKSL2 is induced by methyl jasmonate); Oryza sativa Japonica Group [Tezuka 2015]

Localisation:
- chloroplast; Ricinus communis [Jackson 2014]
- chloroplast (the first 58 residues of OsKSL2 function as a putative chloroplast transit peptide); Oryza sativa Japonica Group [Tezuka 2015]

Source tissue:
- root; Oryza sativa Japonica Group [Tezuka 2015]

Variants:
- construction of a recombinant gene where GFP is fused to the putative chloroplast transit peptide (cTP) sequence of OsKSL2. The fusion gene is transiently expressed in rice leaf protoplasts. GFP signals from the transformed cells overlap with autofluorescence from chloroplasts, indicating that OsKSL2 is localized to the plastid. The subcellular localization of the recombinant GFP-tagged enzyme with GFP fused to a shorter transit peptide sequence from gene Os04g0612000 (UniProt ID Q0JA81) in protoplast cells does not localize to the plastids, the shorter sequence fails to function as a transit peptide; Oryza sativa Japonica Group [Tezuka 2015]

Cloning:
- expressed in Nicotiana benthamiana and Escherichia coli; Physcomitrium patens [Zhan 2015]
- gene OsKSL2, full-length enzyme DNA and amino acid sequence determination and analysis, sequence comparisons, recombinant expression of GST-tagged enzyme in Escherichia coli strain BL21; Oryza sativa Japonica Group [Tezuka 2015]
- isozyme determination and phylogenetic analysis and tree, sequence comparisons, overview. Synthetic RcKS(L) isozymes are truncated to remove the N-terminal plastid-directing transit peptide sequences, they are individually subcloned into compatible expression vectors and each coexpressed with either the geranylgeranyl phosphate synthase (GGPS), or the GGPS along with a CPS (EC 5.5.1.13) for recombinant expression in Escherichia coli; Ricinus communis [Jackson 2014]

Names used:
- copalyl diphosphate/kaurene synthase; Physcomitrium patens [Zhan 2015]
- CPS/KS; Physcomitrium patens [Zhan 2015]
- ent-kaurene synthase like 2; Oryza sativa Japonica Group [Tezuka 2015]
- KS(-like) enzyme; Ricinus communis [Jackson 2014]
- KS(L); Ricinus communis [Jackson 2014]
- OsKSL2; Oryza sativa Japonica Group [Tezuka 2015]
- RcKS(L); Ricinus communis [Jackson 2014]
- RcKSL4; Ricinus communis [Jackson 2014]

References:
[Tezuka 2015] Tezuka, D.; Ito, A.; Mitsuhashi, W.; Toyomasu, T.; Imai, R. The rice ent-kaurene synthase like 2 encodes a functional ent-beyerene synthase (2015), Biochem. Biophys. Res. Commun., 460, 766-771.
[Jackson 2014] Jackson, A.J.; Hershey, D.M.; Chesnut, T.; Xu, M.; Peters, R.J. Biochemical characterization of the castor bean ent-kaurene synthase(-like) family supports quantum chemical view of diterpene cyclization (2014), Phytochemistry, 103, 13-21.
[Zhan 2015] Zhan, X.; Bach, S.S.; Hansen, N.L.; Lunde, C.; Simonsen, H.T. Additional diterpenes from Physcomitrella patens synthesized by copalyl diphosphate/kaurene synthase (PpCPS/KS) (2015), Plant Physiol. Biochem., 96, 110-114.